CPD-9973 (cpd25922) in ModelSEED biochemistry

formula C10H24N3OR2, charge 3; SMILES *[NH2+][C@@H](CCCC[NH2+]CCCC[NH3+])C(*)=O

Synonyms: N(6)-(4-aminobutyl)-L-lysine residue; a protein N6-(4-aminobutyl)-L-lysine; a protein deoxyhypusine; an [eIF5A-precursor]-deoxyhypusine; an eIF5A deoxyhypusine; deoxyhypusine residue; deoxyhypusinium residue

MetaCyc CPD-9973; ChEBI 82657

Formed in:
- Spermidine + EIF5A-LYSINE <=> 1,3-Propanediamine + CPD-9973 (rxn17644, EC 2.5.1.46)
- NADH + H+ + N-4-aminobutylidene-eIF5A-lysine <=> NAD + CPD-9973 (rxn23659)
Consumed in:
- O2 + CPD-9973 + Donor-H2 <=> H2O + Acceptor + EIF5A-HYPUSINE (rxn19456, EC 1.14.99.29)